Organism: Cryptococcus deneoformans (strain B-3501A) (Cryptococcus neoformans var. neoformans serotype D)

Sub-pathway: L-tryptophan from chorismate
Step 1 of 5: Multifunctional tryptophan biosynthesis protein, gene TRP1 (CNBH0530), UniProt P0CN87, EC 4.1.3.27, 4.1.1.48, 5.3.1.24
  N-(5-phospho-beta-D-ribosyl)anthranilate = 1-(2-carboxyphenylamino)-1-deoxy-D-ribulose 5-phosphate [RHEA:21540]
  1-(2-carboxyphenylamino)-1-deoxy-D-ribulose 5-phosphate + H(+) = (1S,2R)-1-C-(indol-3-yl)glycerol 3-phosphate + CO2 + H2O [RHEA:23476]
  chorismate + L-glutamine = anthranilate + pyruvate + L-glutamate + H(+) [RHEA:21732]
  Function: Trifunctional enzyme bearing the Gln amidotransferase (GATase) domain of anthranilate synthase, indole-glycerolphosphate synthase, and phosphoribosylanthranilate isomerase activities.
Step 3 of 5: Multifunctional tryptophan biosynthesis protein, gene TRP1 (CNBH0530), UniProt P0CN87, EC 4.1.3.27, 4.1.1.48, 5.3.1.24
  N-(5-phospho-beta-D-ribosyl)anthranilate = 1-(2-carboxyphenylamino)-1-deoxy-D-ribulose 5-phosphate [RHEA:21540]
  1-(2-carboxyphenylamino)-1-deoxy-D-ribulose 5-phosphate + H(+) = (1S,2R)-1-C-(indol-3-yl)glycerol 3-phosphate + CO2 + H2O [RHEA:23476]
  chorismate + L-glutamine = anthranilate + pyruvate + L-glutamate + H(+) [RHEA:21732]
Step 4 of 5: Multifunctional tryptophan biosynthesis protein, gene TRP1 (CNBH0530), UniProt P0CN87, EC 4.1.3.27, 4.1.1.48, 5.3.1.24
  N-(5-phospho-beta-D-ribosyl)anthranilate = 1-(2-carboxyphenylamino)-1-deoxy-D-ribulose 5-phosphate [RHEA:21540]
  1-(2-carboxyphenylamino)-1-deoxy-D-ribulose 5-phosphate + H(+) = (1S,2R)-1-C-(indol-3-yl)glycerol 3-phosphate + CO2 + H2O [RHEA:23476]
  chorismate + L-glutamine = anthranilate + pyruvate + L-glutamate + H(+) [RHEA:21732]
  Function: Trifunctional enzyme bearing the Gln amidotransferase (GATase) domain of anthranilate synthase, indole-glycerolphosphate synthase, and phosphoribosylanthranilate isomerase activities.

Pathway: L-tryptophan biosynthesis (amino-acid biosynthesis) in Cryptococcus deneoformans (strain B-3501A) (Cryptococcus neoformans var. neoformans serotype D).
